Organism: Clostridium sp. L2-50
Source: RegPrecise 3
Regulator type: RNA regulatory element
Size: 3 genes in 2 operons
Method: comparative genomics reconstruction; positions are relative to the first gene's start codon

Regulated operons:
Operon ilvB1-ilvH2
  Element: GTCAAATGCAATGAC... at -352 (score 111.6)
  ilvB1 (CLOL250_00238): Acetolactate synthase large subunit (EC 2.2.1.6)
  ilvH2 (CLOL250_00237): Acetolactate synthase small subunit (EC 2.2.1.6)
Operon valS
  Element: CATAAATGCAAGGAA... at -178 (score 106.6)
  valS (CLOL250_01610): Valyl-tRNA synthetase (EC 6.1.1.9)

Regulon: T-box(Val) regulon
Biological process: Amino acid metabolism
Effector: Val-tRNA
Regulator family: RF00230
Regulog: T-box(Val) - Clostridiaceae
